iCstr1116FB23 (BioModels MODEL2304270004): Reactions with no subsystem (part 5 of 7)
Organism: Corynebacterium striatum
1079 reactions and 422 genes.

598. D-glucose transport via ABC system (periplasm), EC 3.6.3.17
   ATP + D-Glucose + H2O => ADP + D-Glucose + H+ + Phosphate  (default)
   Genes: I6I73_10180
   MetaNetX MNXR100236

599. D-glucose transport in via proton symport (periplasm)
   D-Glucose (glc__D_p) + H+ (h_p) => D-Glucose (glc__D_c) + H+ (h_c)  (default)
   Genes: I6I73_09990
   MetaNetX MNXR100238

600. L-glutamine transport via ABC system, EC 3.6.3.21
   ATP + L-Glutamine + H2O => ADP + L-Glutamine + H+ + Phosphate  (default)
   Genes: I6I73_09610 or I6I73_00480 or I6I73_00890 or I6I73_00885 or (I6I73_09270 and I6I73_09430) or (I6I73_00090 and I6I73_00885) or (I6I73_00095 and I6I73_00100 and I6I73_00090 and I6I73_00105)
   Rhea 29895, 29896; MetaNetX MNXR100258

601. L-glutamine transport via diffusion (extracellular to periplasm)
   L-Glutamine (gln__L_e) <=> L-Glutamine (gln__L_p)  (default)
   MetaNetX MNXR100259

602. L-glutamine transport via ABC system (periplasm), EC 3.6.3.21
   ATP + L-Glutamine + H2O => ADP + L-Glutamine + H+ + Phosphate  (default)
   Genes: (I6I73_00890 and I6I73_00885) or (I6I73_00895 and I6I73_04000) or (I6I73_00895 and I6I73_00885)
   Rhea 29895, 29896; MetaNetX MNXR100258

603. L-glutamate transport via ABC system, EC 3.6.3.21
   ATP + L-Glutamate + H2O => ADP + L-Glutamate + H+ + Phosphate  (default)
   Genes: I6I73_00480 or I6I73_00890 or I6I73_00885 or (I6I73_00890 and I6I73_00885)
   Rhea 29035, 29036; MetaNetX MNXR100299

604. L glutamate transport via proton symport  reversible
   L-Glutamate (glu__L_e) + H+ (h_e) => L-Glutamate (glu__L_c) + H+ (h_c)  (default)
   Genes: I6I73_02925
   MetaNetX MNXR100300

605. Na+/glutamate symport
   L-Glutamate (glu__L_e) + Sodium (na1_e) => L-Glutamate (glu__L_c) + Sodium (na1_c)  (default)
   Genes: I6I73_09215 or I6I73_02925
   Rhea 29031, 29032; MetaNetX MNXR100285

606. L-glutamate transport via diffusion (extracellular to periplasm)
   L-Glutamate (glu__L_e) <=> L-Glutamate (glu__L_p)  (default)
   MetaNetX MNXR100301

607. L-glutamate transport via ABC system (periplasm), EC 3.6.3.21
   ATP + L-Glutamate + H2O => ADP + L-Glutamate + H+ + Phosphate  (default)
   Genes: I6I73_00090 or I6I73_00105 or (I6I73_00480 and I6I73_00090) or (I6I73_00090 and I6I73_00105)
   Rhea 29035, 29036; MetaNetX MNXR100299

608. Na+/glutamate symport (periplasm)
   L-Glutamate (glu__L_p) + Sodium (na1_p) => L-Glutamate (glu__L_c) + Sodium (na1_c)  (default)
   Genes: I6I73_09215
   Rhea 29031, 29032; MetaNetX MNXR100285

609. Glycine betaine transport via ABC system
   ATP + Glycine betaine + H2O => ADP + Glycine betaine + H+ + Phosphate  (default)
   Genes: I6I73_09150 or (I6I73_09150 and I6I73_09155 and I6I73_09160 and I6I73_09165)
   Rhea 32783, 32784; MetaNetX MNXR100314

610. Glycine betaine transport via proton symport, reversible
   Glycine betaine (glyb_e) + H+ (h_e) => Glycine betaine (glyb_c) + H+ (h_c)  (default)
   Genes: I6I73_03505 or I6I73_10900
   MetaNetX MNXR100315

611. Sn-Glycerol 3-phosphate transport via ABC system, EC 3.6.3.20
   ATP + Glycerol 3-phosphate + H2O => ADP + Glycerol 3-phosphate + H+ + Phosphate  (default)
   Genes: I6I73_04385 and I6I73_04390 and I6I73_04395 and I6I73_04400
   Rhea 21668, 21669; MetaNetX MNXR100320

612. Glycerol-3-phosphate dehydrogenase (ubiquinone-8)
   Glycerol 3-phosphate + Ubiquinone-8 => Dihydroxyacetone phosphate + Ubiquinol-8  (default)
   Genes: I6I73_08745
   Rhea 28751, 28752; MetaNetX MNXR99880

613. Alkaline phosphatase, EC 3.1.3.1, 3.1.3.2
   Dihydroxyacetone phosphate + H2O => Dihydroxyacetone + Phosphate  (default)
   Genes: I6I73_01430 or I6I73_01485
   Rhea 51728, 51729; KEGG R01010; MetaNetX MNXR95764

614. Glycolate transport via proton symport, reversible
   Glycolate (glyclt_e) + H+ (h_e) => Glycolate (glyclt_c) + H+ (h_c)  (default)
   Genes: I6I73_02500
   Rhea 29411, 29412; MetaNetX MNXR100334

615. Glycolate transport via diffusion (extracellular to periplasm)
   Glycolate (glyclt_e) <=> Glycolate (glyclt_p)  (default)
   Rhea 29447, 29448; MetaNetX MNXR100333

616. Glycolate transport via proton symport, reversible (periplasm)
   Glycolate (glyclt_p) + H+ (h_p) => Glycolate (glyclt_c) + H+ (h_c)  (default)
   Genes: I6I73_02500
   Rhea 29411, 29412; MetaNetX MNXR100334

617. Glycolate transport via sodium symport (periplasm)
   Glycolate (glyclt_p) + Sodium (na1_p) => Glycolate (glyclt_c) + Sodium (na1_c)  (default)
   Genes: I6I73_03810
   MetaNetX MNXR100335

618. Glycerol transport via channel
   Glycerol (glyc_c) <=> Glycerol (glyc_e)  (default)
   Genes: I6I73_08750
   Rhea 29675, 29676; MetaNetX MNXR100343

619. L Glycinylglutamine transport via diffusion  extracellular to periplasm
   L glycinylglutamine (glygln_e) <=> L glycinylglutamine (glygln_p)  (default)

620. L Glycinylglutamine  Gly Gln  transport via ABC system  periplasm
   ATP + L glycinylglutamine + H2O => ADP + L glycinylglutamine + H+ + Phosphate  (default)
   Genes: (I6I73_10915 and I6I73_10920) or (I6I73_10915 and I6I73_10920 and I6I73_10925)

621. Aminopeptidase  Gly Gln
   L glycinylglutamine + H2O => L-Glutamine + Glycine  (default)
   Genes: I6I73_11455

622. Dipeptide transport via ABC system gly-gln
   ATP + Gly-Gln + H2O => ADP + Gly-Gln + H+ + Phosphate  (default)
   Genes: I6I73_10620

623. L Histidinylglycine transport via diffusion  extracellular to periplasm
   L glycinylglutamate (glyglu_e) <=> L glycinylglutamate (glyglu_p)  (default)

624. L Glycinylglutamate  Gly Glu  transport via ABC system  periplasm
   ATP + L glycinylglutamate + H2O => ADP + L glycinylglutamate + H+ + Phosphate  (default)
   Genes: (I6I73_10915 and I6I73_10920) or (I6I73_10915 and I6I73_10920 and I6I73_10925)

625. Aminopeptidase  Gly Glu
   L glycinylglutamate + H2O => L-Glutamate + Glycine  (default)
   Genes: I6I73_11455

626. Tripeptide transport
   ATP + Glycine-glycine-glutamine tripeptide + H2O => ADP + Glycine-glycine-glutamine tripeptide + H+ + Phosphate  (default)
   Genes: I6I73_10620

627. Aminopeptidase
   Glycine-glycine-glutamine tripeptide + H2O => L-Glutamine + 2 Glycine  (default)
   Genes: I6I73_00870

628. L Glycinylglycine transport via diffusion  extracellular to periplasm
   Glycylglycine (glygly_e) <=> Glycylglycine (glygly_p)  (default)

629. L Glycinilglycine  Gly Gly  transport via ABC system  periplasm
   ATP + Glycylglycine + H2O => ADP + Glycylglycine + H+ + Phosphate  (default)
   Genes: (I6I73_10915 and I6I73_10920) or (I6I73_10915 and I6I73_10920 and I6I73_10925)

630. Hydrolysis of glycylycine for uptake
   Glycylglycine + H2O => 2 Glycine  (default)
   Genes: I6I73_11455
   MetaNetX MNXR100345

631. Gly-Leu ABC transporters
   ATP + Gly-Leu + H2O => ADP + Gly-Leu + Phosphate + H+  (default)
   Genes: I6I73_10620

632. L Glycinylmethionine transport via diffusion  extracellular to periplasm
   L Glycinylmethionine (glymet_e) <=> L Glycinylmethionine (glymet_p)  (default)

633. L Glycinylmethionine  Gly Met  transport via ABC system  periplasm
   ATP + L Glycinylmethionine + H2O => ADP + L Glycinylmethionine + H+ + Phosphate  (default)
   Genes: (I6I73_10915 and I6I73_10920) or (I6I73_10915 and I6I73_10920 and I6I73_10925)

634. Aminopeptidase  Gly Met
   L Glycinylmethionine + H2O => Glycine + L-Methionine  (default)
   Genes: I6I73_11455

635. Dipeptide transport via ABC system gly-met
   ATP + Gly-Met + H2O => ADP + Gly-Met + H+ + Phosphate  (default)
   Genes: I6I73_10620

636. L GlyPhe transport via diffusion  extracellular to periplasm
   Gly-Phe <=> Glycylphenylalanine  (default)

637. L Glycinilphenylalanin  Gly Phe  transport via ABC system  periplasm
   ATP + Glycylphenylalanine + H2O => ADP + Gly-Phe + H+ + Phosphate  (default)
   Genes: (I6I73_10915 and I6I73_10920) or (I6I73_10915 and I6I73_10920 and I6I73_10925)

638. Hydrolysis of glycylphenylalanine, EC 3.4.11.2
   Gly-Phe + H2O => Glycine + L-Phenylalanine  (default)
   Genes: I6I73_11455
   MetaNetX MNXR143145

639. Gly-Phe ABC transporters
   ATP + Gly-Phe + H2O => ADP + Gly-Phe + Phosphate + H+  (default)
   Genes: I6I73_10620

640. L Glycinylserine transport via diffusion  extracellular to periplasm
   L glycinylserine (glyser_e) <=> L glycinylserine (glyser_p)  (default)

641. L Glycinylserine  Gly Ser  transport via ABC system  periplasm
   ATP + L glycinylserine + H2O => ADP + L glycinylserine + H+ + Phosphate  (default)
   Genes: (I6I73_10915 and I6I73_10920) or (I6I73_10915 and I6I73_10920 and I6I73_10925)

642. Aminopeptidase  Gly Ser
   L glycinylserine + H2O => Glycine + L-Serine  (default)
   Genes: I6I73_11455

643. L-serine export via facilitated transport
   L-Serine (ser__L_c) => L-Serine (ser__L_p)  (default)

644. L-serine reversible transport via proton symport (periplasm)
   H+ (h_p) + L-Serine (ser__L_p) => H+ (h_c) + L-Serine (ser__L_c)  (default)
   Genes: I6I73_00270 or I6I73_03980
   Rhea 28887, 28888; MetaNetX MNXR104352

645. Gly-Try ABC transporters
   ATP + Gly-Tyr + H2O => ADP + Gly-Tyr + Phosphate + H+  (default)
   Genes: I6I73_10620

646. Glycine transport via ABC system
   ATP + Glycine + H2O => ADP + Glycine + H+ + Phosphate  (default)
   Genes: I6I73_00480 or I6I73_00890 or I6I73_00885
   MetaNetX MNXR100367

647. Glycine transport via sodium symport
   Glycine (gly_e) + Sodium (na1_e) => Glycine (gly_c) + Sodium (na1_c)  (default)
   Genes: I6I73_09950
   MetaNetX MNXR100351

648. Phosphogluconate phosphatase
   6-Phospho-D-gluconate + H2O => D-Gluconate + Phosphate  (default)
   Genes: I6I73_01430

649. Glutathione transport
   ATP + Reduced glutathione + H2O => ADP + Reduced glutathione + H+ + Phosphate  (default)
   Genes: I6I73_06595 or (I6I73_06595 and I6I73_10915) or (I6I73_00065 and I6I73_00890) or (I6I73_00890 and I6I73_00885) or (I6I73_10140 and I6I73_10145 and I6I73_10150 and I6I73_10155)

650. GTP cyclohydrolase II
   GTP + 3 H2O => 2 5 Diamino 6 hydroxy 4 5 phosphoribosylamino pyrimidine + Formate + 2 H+ + Diphosphate  (default)
   Genes: I6I73_01720
   MetaNetX MNXR100454

651. Diaminohydroxyphosphoribosylaminopyrimidine deaminase
   2 5 Diamino 6 hydroxy 4 5 phosphoribosylamino pyrimidine + H2O + H+ => 5-Amino-6-(5'-phosphoribosylamino)uracil + Ammonium  (default)
   Genes: I6I73_01730
   MetaNetX MNXR97430

652. GTP diphosphohydrolase, EC 3.6.1.5
   GTP + 2 H2O => GMP + 2 H+ + 2 Phosphate  (default)
   Genes: I6I73_00715
   MetaNetX MNXR100458

653. GTP amine hydrolysis (spontaneous)
   GTP + H2O + H+ => Ammonium + XTP  (default)
   Genes: none (spontaneous)
   MetaNetX MNXR100459

654. Guanine reversible transport via proton symport
   Guanine (gua_e) + H+ (h_e) => Guanine (gua_c) + H+ (h_c)  (default)
   Genes: I6I73_03855
   MetaNetX MNXR100466

655. Carboxylic acid dissociation
   CO2 + H2O <=> Carbonic acid  (default)
   Genes: I6I73_09565
   MetaNetX MNXR138493

656. Carboxylic acid dissociation
   H+ + Bicarbonate <=> Carbonic acid  (default)
   Genes: none (spontaneous)
   MetaNetX MNXR138494

657. Hydrogen peroxide transport via diffusion (external)
   Hydrogen peroxide (h2o2_e) <=> Hydrogen peroxide (h2o2_p)  (default)
   Genes: none (spontaneous)
   MetaNetX MNXR98640

658. H2O transport via diffusion
   H2O (h2o_e) <=> H2O (h2o_c)  (default)
   Genes: none (spontaneous)
   Rhea 29667, 29668; MetaNetX MNXR98641

659. H2O transport via diffusion (extracellular to periplasm)
   H2O (h2o_e) <=> H2O (h2o_p)  (default)
   Genes: none (spontaneous)
   Rhea 29667, 29668; MetaNetX MNXR98641

660. H2O transport via diffusion (periplasm)
   H2O (h2o_p) <=> H2O (h2o_c)  (default)
   Genes: none (spontaneous)
   Rhea 29667, 29668; MetaNetX MNXR98641

661. 3 hydroxyacyl CoA dehydrogenase  3 oxo  9Z  hexadecenyl CoA
   S 3 hydroxy 9Z hexadecenyl CoA + NAD+ => 3 oxo 9Z hexadecenyl CoA + H+ + NADH  (default)
   Genes: I6I73_03340

662. Acetyl CoA C acyltransferase  cis tetradec 7 enoyl CoA
   3 oxo 9Z hexadecenyl CoA + CoA + 4 H+ => Acetyl-CoA + Tetradecenoyl-CoA (n-C14:1CoA)  (default)

663. 3 hydroxyacyl CoA dehydrogenase  3 oxo  7Z  tetradecenyl CoA
   S 3 hydroxy 7Z tetradecenyl CoA + NAD+ => 3 oxo 7Z tetradecenyl CoA + H+ + NADH  (default)
   Genes: I6I73_03340

664. Acetyl CoA C acyltransferase  cis dodedec 5 enoyl CoA  C121d5
   3 oxo 7Z tetradecenyl CoA + CoA => Acetyl-CoA + Cis dodedec 5 enoyl CoA  (default)

665. 3 hydroxyacyl CoA dehydrogenase  3 oxo  5Z  dodedecenyl CoA
   S 3 hydroxy 5Z dodedecenyl CoA + NAD+ => 3 oxo 5Z dodedecenyl CoA + H+ + NADH  (default)
   Genes: I6I73_03340

666. Acetyl CoA C acyltransferase  cis dec 3 enoyl CoA  C101d3
   3 oxo 5Z dodedecenyl CoA + CoA => Acetyl-CoA + 1-decanoyl-CoA  (default)

667. Decenyl coa cis trans isomerization  cis dec 3 enoyl CoA
   1-decanoyl-CoA => Trans-Dec-2-enoyl-CoA + 4 H+  (default)

668. 3 hydroxyacyl Coa dehydratase   3R  3 hydroxydecanoyl CoA
   (R)-Hydroxydecanoyl-CoA <=> Trans-Dec-2-enoyl-CoA + H2O  (default)

669. 3 hydroxyacyl CoA dehydrogenase  3 oxo  5Z  tetradecenyl CoA
   3-hydroxy-(5Z)-dodecenoyl-CoA + NAD+ => 3 oxo 5Z tetradecenyl CoA + H+ + NADH  (default)
   Genes: I6I73_03340

670. R  Hydroxyacyl CoANADP oxidoreductase
   3 oxo 5Z tetradecenyl CoA + H+ + NADPH <=> 3 hydroxy 5Z tetradecenyl CoA + NADP+  (default)

671. R hydroxy acyl CoA thioesterase  C141
   3 hydroxy 5Z tetradecenyl CoA + H2O => 3 hydroxy 5Z tetradecenic acid + CoA + H+  (default)
   Genes: I6I73_00665

672. R 3 Hydroxyacid Acyl CoA Synthetase  C141
   3 hydroxy 5Z tetradecenic acid + ATP + CoA => 3 hydroxy 5Z tetradecenyl CoA + AMP + Diphosphate  (default)

673. 3 hydroxyacyl CoA dehydrogenase  3 oxo  5Z 8Z  tetradec dienyl CoA
   S 3 hydroxy 5Z 8Z tetradecedienyl CoA + NAD+ => 3 oxo 5Z 8Z tetradec dienyl CoA + H+ + NADH  (default)
   Genes: I6I73_03340

674. R  Hydroxyacyl CoANADP oxidoreductase
   3 oxo 5Z 8Z tetradec dienyl CoA + H+ + NADPH <=> 3 hydroxy 5Z 8Z tetradecedienyl CoA + NADP+  (default)

675. R hydroxy acyl CoA thioesterase  C142
   3 hydroxy 5Z 8Z tetradecedienyl CoA + H2O => 3 hydroxy 5Z 8Z tetradecedienic acid + CoA + H+  (default)
   Genes: I6I73_00665

676. R 3 Hydroxyacid Acyl CoA Synthetase  C142
   3 hydroxy 5Z 8Z tetradecedienic acid + ATP + CoA => 3 hydroxy 5Z 8Z tetradecedienyl CoA + AMP + Diphosphate  (default)

677. 3 hydroxyacyl CoA dehydrogenase  3 oxo  6Z  dodedecenyl CoA
   S 3 hydroxy 6Z dodedecenyl CoA + NAD+ => 3 oxo 6Z dodedecenyl CoA + H+ + NADH  (default)
   Genes: I6I73_03340

678. R  Hydroxyacyl CoANADP oxidoreductase
   3 oxo 6Z dodedecenyl CoA + H+ + NADPH <=> 3 hydroxy 6Z dodedecenyl CoA + NADP+  (default)

679. R hydroxy acyl CoA thioesterase  C121d6
   3 hydroxy 6Z dodedecenyl CoA + H2O => 3 Hydroxydodecanoic 6 en acid + CoA + H+  (default)
   Genes: I6I73_00665

680. R 3 Hydroxyacid Acyl CoA Synthetase  C121d6
   3 Hydroxydodecanoic 6 en acid + ATP + CoA => 3 hydroxy 6Z dodedecenyl CoA + AMP + Diphosphate  (default)

681. 3 hydroxyacyl CoA dehydrogenase  3 oxo  4Z  decenyl CoA
   3 Hydroxy 4Z decenoyl CoA + NAD+ => 3 oxo 4Z decenoyl CoA + H+ + NADH  (default)
   Genes: I6I73_03340

682. 3R  3 Hydroxyacyl CoANADP oxidoreductase
   3 oxo 4Z decenoyl CoA + H+ + NADPH <=> 3 Hydroxy 4Z decenoyl CoA + NADP+  (default)

683. R hydroxy phenyl acyl CoA thioesterase  C101
   3 Hydroxy 4Z decenoyl CoA + H2O => 3 Hydroxy 4Z decenic acid + CoA + H+  (default)
   Genes: I6I73_00665

684. R 3 Hydroxyacid Acyl CoA Synthetase  C101
   3 Hydroxy 4Z decenic acid + ATP + CoA => 3 Hydroxy 4Z decenoyl CoA + AMP + Diphosphate  (default)

685. S 3 Hydroxyacetylthio acid transport diffusion C40  extracellularperiplasm
   3 Hydroxy 4 acetylthiobutanoic acid (3h4atb_p) <=> 3 Hydroxy 4 acetylthiobutanoic acid (3h4atb_e)  (default)

686. (3R)-3-Hydroxybutanoyl-CoA hydro-lyase, EC 4.2.1.55
   (R)-3-Hydroxybutyryl-CoA <=> Crotonoyl-CoA + H2O  (default)
   Genes: I6I73_08320
   MetaNetX MNXR94890

687. R hydroxy acyl CoA thioesterase  C40
   (R)-3-Hydroxybutyryl-CoA + H2O => (R)-3-Hydroxybutanoate + CoA + H+  (default)
   Genes: I6I73_00665

688. 3-hydroxycinnamic acid transport via diffusion (extracellular to periplasm)
   3-hydroxycinnamic acid (3hcinnm_e) <=> 3-hydroxycinnamic acid (3hcinnm_p)  (default)
   MetaNetX MNXR100571

689. 3-hydroxycinnamic acid transport via proton symport, reversible (periplasm)
   3-hydroxycinnamic acid (3hcinnm_p) + H+ (h_p) => 3-hydroxycinnamic acid (3hcinnm_c) + H+ (h_c)  (default)
   Genes: I6I73_09680
   MetaNetX MNXR100570

690. L Histidinylglycine transport via diffusion  extracellular to periplasm
   L histidinylglycine (hisgly_e) <=> L histidinylglycine (hisgly_p)  (default)

691. L Histidinylglycine  His Gly  transport via ABC system  periplasm
   ATP + H2O + L histidinylglycine => ADP + H+ + L histidinylglycine + Phosphate  (default)
   Genes: (I6I73_10915 and I6I73_10920) or (I6I73_10915 and I6I73_10920 and I6I73_10925)

692. Aminopeptidase  His Gly
   H2O + L histidinylglycine => Glycine + L-Histidine  (default)
   Genes: I6I73_11455

693. L Histidinylhistidine transport via diffusion  extracellular to periplasm
   L histidinylhistidine (hishis_e) <=> L histidinylhistidine (hishis_p)  (default)

694. L Histidinylhistidine  His His  transport via ABC system  periplasm
   ATP + H2O + L histidinylhistidine => ADP + H+ + L histidinylhistidine + Phosphate  (default)
   Genes: (I6I73_10915 and I6I73_10920) or (I6I73_10915 and I6I73_10920 and I6I73_10925)

695. Aminopeptidase  His His
   H2O + L histidinylhistidine => 2 L-Histidine  (default)
   Genes: I6I73_11455

696. L-histidine transport via ABC system, EC 3.6.3.21
   ATP + H2O + L-Histidine => ADP + H+ + L-Histidine + Phosphate  (default)
   Genes: I6I73_00480 or I6I73_00890 or I6I73_00885
   Rhea 29891, 29892; MetaNetX MNXR100644

697. 2-hydroxy-6-ketononotrienedioate hydrolase, EC 3.7.1.14
   H2O + 2-hydroxy-6-ketononatrienedioate => Fumarate + H+ + 2-Oxopent-4-enoate  (default)
   MetaNetX MNXR138519

698. 2-oxopent-4-enoate hydratase, EC 4.2.1.80
   H2O + 2-Oxopent-4-enoate => 4-Hydroxy-2-oxopentanoate  (default)
   Genes: I6I73_08065
   Rhea 22580, 22581; MetaNetX MNXR126136

699. Hydroxymethl pyrimidine phosphate ABC transport
   4-Amino-5-hydroxymethyl-2-methylpyrimidine + ATP + H2O => 4-Amino-5-hydroxymethyl-2-methylpyrimidine + ADP + H+ + Phosphate  (default)
   Genes: I6I73_05760 and I6I73_05765

700. Na+/succinate symporter
   Sodium (na1_e) + Succinate (succ_e) => Sodium (na1_c) + Succinate (succ_c)  (default)
   Genes: I6I73_06925

701. L-homoserineserine efflux via proton symport
   H+ (h_p) + L-Homoserine (hom__L_c) => H+ (h_c) + L-Homoserine (hom__L_p)  (default)
   Genes: I6I73_05265
   Rhea 29003, 29004; MetaNetX MNXR100676

702. L-homoserine transport via diffusion (extracellular to periplasm)
   L-Homoserine (hom__L_e) <=> L-Homoserine (hom__L_p)  (default)
   MetaNetX MNXR100678

703. Ydroxyphenylacetate transport in via proton symporter
   4-Hydroxyphenylacetate (4hphac_e) + H+ (h_e) => 4-Hydroxyphenylacetate (4hphac_c) + H+ (h_c)  (default)
   MetaNetX MNXR95020

704. 4 hydroxyphenylacetate 3 monooxygenase FADH2, EC 1.14.14.9
   4-Hydroxyphenylacetate + FADH2 + O2 + 2 H+ => 3-4-Dihydroxyphenylacetate + FAD + H2O  (default)
   MetaNetX MNXR95018

705. 3-phosphohydroxypyruvate phosphatase
   3-Phosphohydroxypyruvate + H2O => Hydroxypyruvate + Phosphate  (default)
   Genes: I6I73_06605

706. Hypoxanthine reversible transport via proton symport
   H+ (h_e) + Hypoxanthine (hxan_e) => H+ (h_c) + Hypoxanthine (hxan_c)  (default)
   Genes: I6I73_03855
   MetaNetX MNXR100748

707. Hexanoate transport via diffusion (extracellular to periplasm)
   Hexanoate (n-C6:0) (hxa_e) <=> Hexanoate (n-C6:0) (hxa_p)  (default)
   MetaNetX MNXR100750

708. Fatty-acid-CoA ligase (hexanoate transport via vectoral Co-A coupling)
   ATP + CoA + H+ + Hexanoate (n-C6:0) => AMP + H+ + Hexanoyl-CoA (n-C6:0CoA) + Diphosphate  (default)
   Genes: I6I73_06180 or I6I73_06195
   MetaNetX MNXR99204

709. L-isoleucine transport via ABC system
   ATP + H2O + L-Isoleucine => ADP + H+ + L-Isoleucine + Phosphate  (default)
   Genes: I6I73_00480 or I6I73_00890 or I6I73_00885
   Rhea 29819, 29820; MetaNetX MNXR100821

710. L isoleucine reversible transport via proton symport
   H+ (h_e) + L-Isoleucine (ile__L_e) => H+ (h_c) + L-Isoleucine (ile__L_c)  (default)
   Genes: I6I73_07960 or I6I73_10940 or (I6I73_07960 and I6I73_07955)
   MetaNetX MNXR100822

711. L-isoleucine transport via diffusion (extracellular to periplasm)
   L-Isoleucine (ile__L_e) <=> L-Isoleucine (ile__L_p)  (default)
   MetaNetX MNXR100824

712. L-isoleucine transport via ABC system (periplasm)
   ATP + H2O + L-Isoleucine => ADP + H+ + L-Isoleucine + Phosphate  (default)
   Genes: I6I73_00480 or I6I73_00105
   Rhea 29819, 29820; MetaNetX MNXR100821

713. Myo-Inositol transport (transport mechanism unknown - evidence from biolog data)
   Myo-Inositol (inost_e) <=> Myo-Inositol (inost_c)  (default)

714. Inositol transport in via ABC transport
   ATP + H2O + Myo-Inositol => ADP + H+ + Myo-Inositol + Phosphate  (default)
   Genes: I6I73_00480
   MetaNetX MNXR100846

715. Inositol transport in via proton symport
   H+ (h_e) + Myo-Inositol (inost_e) => H+ (h_c) + Myo-Inositol (inost_c)  (default)
   Genes: I6I73_09990
   MetaNetX MNXR100841

716. L-alanyl-L-glutamate transport via diffusion (extracellular to periplasm)
   L-alanine-L-glutamate (LalaLglu_e) <=> L-alanine-L-glutamate (LalaLglu_p)  (default)
   Rhea 35135, 35136; MetaNetX MNXR101005

717. L Alaninylglutamate  LalaLglu  transport via ABC system  periplasm
   L-alanine-L-glutamate + ATP + H2O => L-alanine-L-glutamate + ADP + H+ + Phosphate  (default)
   Genes: (I6I73_10915 and I6I73_10920) or (I6I73_10915 and I6I73_10920 and I6I73_10925)

718. L-alanyl-gamma-L-glutamate peptidase, EC 3.4.13.18
   L-alanine-L-glutamate + H2O => L-Alanine + L-Glutamate  (default)
   Genes: I6I73_11455
   Rhea 29335, 29336; MetaNetX MNXR101011

719. Lactose transport via diffusion (extracellular to periplasm)
   Lactose (lcts_e) <=> Lactose (lcts_p)  (default)
   MetaNetX MNXR101027

720. B-galactosidase, EC 3.2.1.108, 3.2.1.23
   H2O + Lactose => D-Galactose + D-Glucose  (default)
   Rhea 10076, 10077; KEGG R01100, R06114; MetaNetX MNXR101000

721. Lactose transport via proton symport (periplasm)
   H+ (h_p) + Lactose (lcts_p) => H+ (h_c) + Lactose (lcts_c)  (default)
   Rhea 28867, 28868; MetaNetX MNXR101025

722. Lactose transport via proton aniport (periplasm)
   H+ (h_p) + Lactose (lcts_c) => H+ (h_c) + Lactose (lcts_p)  (default)
   Genes: I6I73_04940
   Rhea 28863, 28864; MetaNetX MNXR101026

723. Leucylleucine transport via diffusion  extracellular to periplasm
   Leucylleucine (leuleu_e) <=> Leucylleucine (leuleu_p)  (default)

724. L leucylleucine  leuleu  transport via ABC system  periplasm
   ATP + H2O + Leucylleucine => ADP + H+ + Leucylleucine + Phosphate  (default)
   Genes: (I6I73_10915 and I6I73_10920) or (I6I73_10915 and I6I73_10920 and I6I73_10925)

725. L-leucine transport via ABC system
   ATP + H2O + L-Leucine => ADP + H+ + L-Leucine + Phosphate  (default)
   Genes: I6I73_00480 or I6I73_00890 or I6I73_00885
   Rhea 29807, 29808; MetaNetX MNXR101054

726. L-leucine transport via ABC system (periplasm)
   ATP + H2O + L-Leucine => ADP + H+ + L-Leucine + Phosphate  (default)
   Genes: I6I73_00480 or I6I73_00105
   Rhea 29807, 29808; MetaNetX MNXR101054

727. L leucine reversible transport via proton symport
   H+ (h_e) + L-Leucine (leu__L_e) => H+ (h_c) + L-Leucine (leu__L_c)  (default)
   Genes: I6I73_07960 or I6I73_04355 or I6I73_10940 or (I6I73_07960 and I6I73_07955)
   MetaNetX MNXR101055

728. Lipoate transport via proton symport
   H+ (h_e) + Lipoate (lipoate_e) => H+ (h_c) + Lipoate (lipoate_c)  (default)
   Genes: I6I73_02915

729. Lipoate-ATP adenylate transferase
   ATP + H+ + Lipoate => Lipoyl-AMP + Diphosphate  (default)
   Genes: I6I73_02915

730. Lipoyl-adenylate protein ligase
   Lipoyl-AMP => AMP + Lipoate (protein bound)  (default)
   Genes: I6I73_02915
   MetaNetX MNXR101080

731. Tripeptide transport
   ATP + H2O + Lysine-glutamine-glycine tripeptide => ADP + H+ + Lysine-glutamine-glycine tripeptide + Phosphate  (default)
   Genes: I6I73_10620

732. Aminopeptidase
   H2O + Lysine-glutamine-glycine tripeptide => L-Glutamate + Glycine + L-Lysine  (default)
   Genes: I6I73_00870

733. L lysine transport out via proton antiport reversible
   H+ (h_e) + L-Lysine (lys__L_c) => H+ (h_c) + L-Lysine (lys__L_e)  (default)
   Genes: I6I73_02105
   MetaNetX MNXR101267

734. L-lysine transport via ABC system, EC 3.6.3.21
   ATP + H2O + L-Lysine => ADP + H+ + L-Lysine + Phosphate  (default)
   Genes: I6I73_00480 or I6I73_00890 or I6I73_00885
   Rhea 29887, 29888; MetaNetX MNXR101265

735. LYStiDF
   L-Lysine (lys__L_e) <=> L-Lysine (lys__L_c)  (default)
   Genes: I6I73_04355
   MetaNetX MNXR101269

736. L lysine reversible transport via proton symport
   H+ (h_e) + L-Lysine (lys__L_e) => H+ (h_c) + L-Lysine (lys__L_c)  (default)
   Genes: I6I73_08085
   Rhea 28911, 28912; MetaNetX MNXR101266

737. L-lysine transport via diffusion (extracellular to periplasm)
   L-Lysine (lys__L_e) <=> L-Lysine (lys__L_p)  (default)
   MetaNetX MNXR101269

738. L-lysine transport via ABC system (periplasm), EC 3.6.3.21
   ATP + H2O + L-Lysine => ADP + H+ + L-Lysine + Phosphate  (default)
   Genes: I6I73_00105 or I6I73_00885 or (I6I73_00890 and I6I73_00885)
   Rhea 29887, 29888; MetaNetX MNXR101265

739. L lactate reversible transport via proton symport
   H+ (h_e) + L-Lactate (lac__L_e) => H+ (h_c) + L-Lactate (lac__L_c)  (default)
   Genes: I6I73_02500
   Rhea 29415, 29416; MetaNetX MNXR101277

740. L-lactate transport via diffusion (extracellular to periplasm)
   L-Lactate (lac__L_e) <=> L-Lactate (lac__L_p)  (default)
   Rhea 34987, 34988; MetaNetX MNXR100999

741. L-lactate reversible transport via proton symport (periplasm)
   H+ (h_p) + L-Lactate (lac__L_p) => H+ (h_c) + L-Lactate (lac__L_c)  (default)
   Genes: I6I73_02500
   Rhea 29415, 29416; MetaNetX MNXR101277

742. MALTHPabc
   ATP + H2O + Maltoheptaose => ADP + H+ + Maltoheptaose + Phosphate  (default)
   Genes: I6I73_04725 and I6I73_04720
   MetaNetX MNXR101352

743. Maltose transport via ABC system, EC 3.6.3.19
   ATP + H2O + Maltose => ADP + H+ + Maltose + Phosphate  (default)
   Genes: I6I73_04710 or (I6I73_04715 and I6I73_04725 and I6I73_04720)
   Rhea 22132, 22133; MetaNetX MNXR101362

744. L malate reversible transport via proton symport
   H+ (h_e) + L-Malate (mal__L_e) => H+ (h_c) + L-Malate (mal__L_c)  (default)
   Genes: I6I73_02295
   MetaNetX MNXR101372

745. Namalate symporter
   L-Malate (mal__L_e) + Sodium (na1_e) => L-Malate (mal__L_c) + Sodium (na1_c)  (default)
   Genes: I6I73_06925
   MetaNetX MNXR101368

746. Na+/malate symporter
   L-Malate (mal__L_e) + Sodium (na1_e) => L-Malate (mal__L_p) + Sodium (na1_p)  (default)
   MetaNetX MNXR101368

747. Malate transport via proton symport (3 H) (periplasm)
   3 H+ (h_p) + L-Malate (mal__L_p) => 3 H+ (h_c) + L-Malate (mal__L_c)  (default)
   Genes: I6I73_01160 or I6I73_01410
   MetaNetX MNXR101371

748. MAN1P transport inout via proton symport
   H+ (h_e) + D-Mannose 1-phosphate (man1p_e) <=> H+ (h_c) + D-Mannose 1-phosphate (man1p_c)  (default)
   MetaNetX MNXR101377

749. D-mannose transport via PEP:Pyr PTS
   D-Mannose + Phosphoenolpyruvate => D-Mannose 6-phosphate + Pyruvate  (default)
   Genes: I6I73_04515 or (I6I73_00165 and I6I73_00180) or (I6I73_00165 and I6I73_00180 and I6I73_04515)
   MetaNetX MNXR101401

750. Mannose 6-phosphate phosphatase
   H2O + D-Mannose 6-phosphate => D-Mannose + Phosphate  (default)
   Genes: I6I73_08760 or I6I73_01430
   Rhea 28554, 28555; MetaNetX MNXR101671

751. Cytosine transport in via diffusion
   5-Methylcytosine (5mcsn_e) <=> 5-Methylcytosine (5mcsn_p)  (default)

752. Cytosine transport in via proton symport  periplasm
   5-Methylcytosine (5mcsn_p) + H+ (h_p) => 5-Methylcytosine (5mcsn_c) + H+ (h_c)  (default)

753. 2C-methyl-D-erythritol 2,4 cyclodiphosphate dehydratase
   2-C-methyl-D-erythritol 2,4-cyclodiphosphate + NADPH + 3 H+ => 1-hydroxy-2-methyl-2-(E)-butenyl 4-diphosphate + H2O + NADP+  (default)
   MetaNetX MNXR101451

754. 1-hydroxy-2-methyl-2-(E)-butenyl 4-diphosphate reductase (dmpp), EC 1.17.1.2
   1-hydroxy-2-methyl-2-(E)-butenyl 4-diphosphate + NADH => Dimethylallyl diphosphate + H2O + NAD+ + 2 H+  (default)
   Genes: I6I73_00925 or I6I73_02995
   MetaNetX MNXR97524

755. 1-hydroxy-2-methyl-2-(E)-butenyl 4-diphosphate reductase (ipdp), EC 1.17.1.2
   1-hydroxy-2-methyl-2-(E)-butenyl 4-diphosphate + NADH => H2O + Isopentenyl diphosphate + NAD+ + 2 H+  (default)
   Genes: I6I73_00925
   MetaNetX MNXR100874

756. D-methionine transport via ABC system
   ATP + H2O + D-Methionine => ADP + H+ + D-Methionine + Phosphate  (default)
   Genes: I6I73_04000 or I6I73_05165 or (I6I73_05160 and I6I73_05170 and I6I73_05165)
   Rhea 29767, 29768; MetaNetX MNXR101472